A compound

Properties
* Formula: C17H14NO4
* Exact mass: 296.0923
* Mol weight: 296.30

Name of this compound: 2,3,9,10-Tetrahydroxyberberine
KEGG compound C12331

Cross-references
* PubChem: 582721
* NIKKAJI: J1.648.556J
